One subsystem of Human-GEM, a genome-scale metabolic model of Homo sapiens: 66 reactions and 65 genes.

1. cytochrome P450 (testosterone to 19-hydroxytestosterone), EC 1.14.14.14
   H+ + NADPH + O2 + testosterone => 19-hydroxytestosterone + H2O + NADP+  (cytosol)
   Genes: CYP19A1
   Evidence: PMID 34095690
   KEGG R02501; MetaNetX MNXR188603

2. cytochrome P450 (19-hydroxytestosterone), EC 1.14.14.14
   19-hydroxytestosterone + H+ + NADPH + O2 => 19-oxo-testosterone + 2 H2O + NADP+  (cytosol)
   Genes: CYP19A1
   Evidence: PMID 34095690
   KEGG R04761; MetaNetX MNXR167423

3. cytochrome P450 (19-oxo-testosterone), EC 1.14.14.14
   19-oxo-testosterone + NADPH + O2 => estradiol-17beta + formate + H2O + NADP+  (cytosol)
   Genes: CYP19A1
   Evidence: PMID 34095690
   KEGG R03087; MetaNetX MNXR167424

4. Estradiol-17beta:NADP+ 17-oxidoreductase, EC 1.1.1.62
   estrone + H+ + NADPH <=> estradiol-17beta + NADP+  (cytosol)
   Genes: HSD17B6 or HSD17B2 or HSD17B1 or HSD17B7 or HSD17B12 or HSD17B11 or HSD17B8
   Evidence: PMID 19027824
   Rhea 24616; KEGG R02353; MetaNetX MNXR191429

5. unspecific monooxygenase (estradiol-17beta), EC 1.14.14.1
   estradiol-17beta + H+ + NADPH + O2 => 2-hydroxyestradiol-17beta + H2O + NADP+  (cytosol)
   Genes: CYP3A43 or CYP2D6 or CYP3A5 or CYP2C18 or CYP2E1 or CYP2J2 or CYP19A1 or CYP1B1 or CYP2C9 or CYP2C8 or CYP1A1 or CYP1A2 or CYP4B1 or CYP3A4 or CYP3A7 or CYP2C19 or CYP2S1 or CYP4F11 or CYP4Z1 or CYP4F12 or CYP2B6 or CYP2F1 or CYP2A13 or CYP2A7 or CYP2A6
   Evidence: PMID 9380738
   KEGG R03090; MetaNetX MNXR146286

6. catechol O-methyltransferase (2-hydroxy-3-methoxy-17beta-estradiol), EC 2.1.1.6
   2-hydroxy-3-methoxy-17beta-estradiol + H+ + SAH <=> 2-hydroxyestradiol-17beta + SAM  (cytosol)
   Genes: COMT or TOMT
   Evidence: PMID 9380738, 11559542
   MetaNetX MNXR188764

7. catechol O-methyltransferase (2-hydroxyestradiol-17beta), EC 2.1.1.6
   2-hydroxyestradiol-17beta + SAM <=> 2-methoxyestradiol-17beta + H+ + SAH  (cytosol)
   Genes: COMT or TOMT
   Evidence: PMID 11559542
   Rhea 53088; KEGG R04764; MetaNetX MNXR188782

8. peroxidase (17beta-estradiol-2,3-semiquinone), EC 1.11.1.7, 1.11.1.8, 1.11.2.2
   2 17beta-estradiol-2,3-semiquinone + 2 H2O <=> 2 2-hydroxyestradiol-17beta + H2O2  (cytosol)
   Genes: MPO or TPO or PRDX6 or EPX or LPO

9. cytochrome P450 (estradiol-17beta), EC 1.14.14.55
   estradiol-17beta + H+ + NADPH + O2 => 4-hydroxy-17beta-estradiol + H2O + NADP+  (cytosol)
   Genes: CYP3A4
   Evidence: PMID 1449532, 9380738
   MetaNetX MNXR102261

10. catechol O-methyltransferase (4-hydroxy-17beta-estradiol), EC 2.1.1.6
   4-hydroxy-17beta-estradiol + SAM <=> 4-methoxy-17beta-estradiol + H+ + SAH  (cytosol)
   Genes: COMT or TOMT
   Evidence: PMID 9380738, 11559542

11. peroxidase (17beta-estradiol-3,4-semiquinone), EC 1.11.1.7, 1.11.1.8, 1.11.2.2
   2 17beta-estradiol-3,4-semiquinone + 2 H2O <=> 2 4-hydroxy-17beta-estradiol + H2O2  (cytosol)
   Genes: MPO or TPO or PRDX6 or EPX or LPO
   MetaNetX MNXR158472

12. cytochrome P450 (4-androstene-3,17-dione), EC 1.14.14.14
   4-androstene-3,17-dione + H+ + NADPH + O2 => 19-hydroxyandrostenedione + H2O + NADP+  (cytosol)
   Genes: CYP19A1
   Evidence: PMID 34095690
   KEGG R01840; MetaNetX MNXR167427

13. cytochrome P450 (19-hydroxyandrostenedione), EC 1.14.14.14
   19-hydroxyandrostenedione + H+ + NADPH + O2 => 19-oxoandrostenedione + 2 H2O + NADP+  (cytosol)
   Genes: CYP19A1
   Evidence: PMID 34095690
   KEGG R04759; MetaNetX MNXR167428

14. cytochrome P450 (19-oxoandrostenedione), EC 1.14.14.14
   19-oxoandrostenedione + NADPH + O2 => estrone + formate + H2O + NADP+  (cytosol)
   Genes: CYP19A1
   Evidence: PMID 34095690
   KEGG R02351; MetaNetX MNXR134312

15. 3'-Phosphoadenylylsulfate:estrone 3-sulfotransferase, EC 2.8.2.4
   estrone + PAPS => estrone 3-sulfate + H+ + PAP  (cytosol)
   Genes: SULT1E1 or SULT1A1 or SULT1A3
   Rhea 15973; KEGG R02350; MetaNetX MNXR190966

16. Estrone 3-sulfate sulfohydrolase, EC 3.1.6.2
   estrone 3-sulfate + H2O => estrone + H+ + sulfate  (cytosol)
   Genes: STS
   Evidence: PMID 37951289
   Rhea 31056; KEGG R03980; MetaNetX MNXR104606

17. cytochrome P450 (estrone), EC 1.14.14.55
   estrone + H+ + NADPH + O2 => 4-hydroxyestrone + H2O + NADP+  (cytosol)
   Genes: CYP3A4
   Evidence: PMID 9380738, 1449532
   MetaNetX MNXR103522

18. catechol O-methyltransferase (4-hydroxyestrone), EC 2.1.1.6
   4-hydroxyestrone + SAM <=> 4-methoxyestrone + H+ + SAH  (cytosol)
   Genes: COMT or TOMT
   Evidence: PMID 9380738, 11559542
   MetaNetX MNXR103526

19. peroxidase (4-hydroxyestrone), EC 1.11.1.7, 1.11.1.8, 1.11.2.2
   2 4-hydroxyestrone + H2O2 <=> 2 estrone-3,4-semiquinone + 2 H2O  (cytosol)
   Genes: MPO or TPO or PRDX6 or EPX or LPO

20. estrone-3,4-semiquinone to estrone-3,4-quinone conversion
   estrone-3,4-semiquinone + O2 => estrone-3,4-quinone + H+ + O2-  (cytosol)
   Evidence: PMID 9380738
   MetaNetX MNXR103533

21. glutathione transferase (4-hydroxyestrone-2-S-glutathione), EC 2.5.1.18
   4-hydroxyestrone-2-S-glutathione <=> estrone-3,4-quinone + GSH  (cytosol)
   Genes: MGST1 or GSTO2 or GSTP1 or MGST2 or GSTZ1 or GSTT2B or GSTM1 or GSTM5 or GSTM3 or MGST3 or GSTO1 or HPGDS or GSTM4 or GSTA4 or GSTA3 or GSTA5 or GSTK1 or GSTM2 or GSTA1 or GSTA2
   Evidence: PMID 9380738, 12119004
   MetaNetX MNXR103550

22. glutathione transferase (2-hydroxyestrone-1-S-glutathione), EC 2.5.1.18
   2-hydroxyestrone-1-S-glutathione <=> estrone-2,3-quinone + GSH  (cytosol)
   Genes: MGST1 or GSTO2 or GSTP1 or MGST2 or GSTZ1 or GSTT2B or GSTM1 or GSTM5 or GSTM3 or MGST3 or GSTO1 or HPGDS or GSTM4 or GSTA4 or GSTA3 or GSTA5 or GSTK1 or GSTM2 or GSTA1 or GSTA2
   Evidence: PMID 9380738, 12119004
   MetaNetX MNXR103548

23. glutathione transferase (2-hydroxyestrone-4-S-glutathione), EC 2.5.1.18
   2-hydroxyestrone-4-S-glutathione <=> estrone-2,3-quinone + GSH  (cytosol)
   Genes: MGST1 or GSTO2 or GSTP1 or MGST2 or GSTZ1 or GSTT2B or GSTM1 or GSTM5 or GSTM3 or MGST3 or GSTO1 or HPGDS or GSTM4 or GSTA4 or GSTA3 or GSTA5 or GSTK1 or GSTM2 or GSTA1 or GSTA2
   Evidence: PMID 9380738
   MetaNetX MNXR103651

24. glutathione transferase (17beta-estradiol-3,4-quinone), EC 2.5.1.18
   17beta-estradiol-3,4-quinone + GSH <=> 4-hydroxy-17beta-estradiol-2-S-glutathione  (cytosol)
   Genes: MGST1 or GSTO2 or GSTP1 or MGST2 or GSTZ1 or GSTT2B or GSTM1 or GSTM5 or GSTM3 or MGST3 or GSTO1 or HPGDS or GSTM4 or GSTA4 or GSTA3 or GSTA5 or GSTK1 or GSTM2 or GSTA1 or GSTA2
   Evidence: PMID 12119004, 9380738
   MetaNetX MNXR103549

25. glutathione transferase (17beta-estradiol-2,3-quinone to 2-hydroxy-17beta-estradiol-4-S-glutathione), EC 2.5.1.18
   17beta-estradiol-2,3-quinone + GSH <=> 2-hydroxy-17beta-estradiol-4-S-glutathione  (cytosol)
   Genes: MGST1 or GSTO2 or GSTP1 or MGST2 or GSTZ1 or GSTT2B or GSTM1 or GSTM5 or GSTM3 or MGST3 or GSTO1 or HPGDS or GSTM4 or GSTA4 or GSTA3 or GSTA5 or GSTK1 or GSTM2 or GSTA1 or GSTA2
   Evidence: PMID 9705753
   MetaNetX MNXR103529

26. glutathione transferase (17beta-estradiol-2,3-quinone to 2-hydroxy-17beta-estradiol-1-S-glutathione), EC 2.5.1.18
   17beta-estradiol-2,3-quinone + GSH <=> 2-hydroxy-17beta-estradiol-1-S-glutathione  (cytosol)
   Genes: MGST1 or GSTO2 or GSTP1 or MGST2 or GSTZ1 or GSTT2B or GSTM1 or GSTM5 or GSTM3 or MGST3 or GSTO1 or HPGDS or GSTM4 or GSTA4 or GSTA3 or GSTA5 or GSTK1 or GSTM2 or GSTA1 or GSTA2
   Evidence: PMID 9380738
   MetaNetX MNXR103650

27. unspecific monooxygenase (estrone), EC 1.14.14.1
   estrone + H+ + NADPH + O2 => 16alpha-hydroxyestrone + H2O + NADP+  (cytosol)
   Genes: CYP3A43 or CYP2D6 or CYP3A5 or CYP2E1 or CYP2J2 or CYP19A1 or CYP1B1 or CYP2C9 or CYP2C8 or CYP1A1 or CYP1A2 or CYP4B1 or CYP2U1 or CYP3A4 or CYP3A7 or CYP2C19 or CYP2S1 or CYP4F11 or CYP4F8 or CYP2B6 or CYP2F1 or CYP2A13 or CYP2A7 or CYP2A6
   Evidence: PMID 12038704, 10337002
   KEGG R02356; MetaNetX MNXR103638

28. estrone 2-hydroxylase, EC 1.14.14.1
   estrone + H+ + NADPH + O2 => 2-hydroxyestrone + H2O + NADP+  (cytosol)
   Genes: CYP3A4
   Evidence: PMID 9380738, 1449532
   KEGG R02355; MetaNetX MNXR103523

29. S-adenosyl-L-methionine:2-Hydroxyestrone O-methyltransferase, EC 2.1.1.6
   2-hydroxyestrone + SAM <=> 2-methoxyestrone + H+ + SAH  (cytosol)
   Genes: COMT or TOMT
   Evidence: PMID 11559542, 9380738
   Rhea 53100; KEGG R04762; MetaNetX MNXR188768

30. catechol O-methyltransferase (2-hydroxy-3-methoxyestrone), EC 2.1.1.6
   2-hydroxy-3-methoxyestrone + H+ + SAH <=> 2-hydroxyestrone + SAM  (cytosol)
   Genes: COMT or TOMT
   Evidence: PMID 9380738, 11559542
   MetaNetX MNXR103528

31. peroxidase (2-hydroxyestrone), EC 1.11.1.7, 1.11.1.8, 1.11.2.2
   2 2-hydroxyestrone + H2O2 <=> 2 estrone-2,3-semiquinone + 2 H2O  (cytosol)
   Genes: MPO or TPO or PRDX6 or EPX or LPO

32. estrone-2,3-semiquinone to estrone-2,3-quinone conversion
   estrone-2,3-semiquinone + O2 => estrone-2,3-quinone + H+ + O2-  (cytosol)
   Evidence: PMID 9380738
   MetaNetX MNXR103532

33. unspecific monooxygenase (estradiol-17beta), EC 1.14.14.1
   estradiol-17beta + H+ + NADPH + O2 => 2-hydroxyestradiol-17beta + H2O + NADP+  (endoplasmic reticulum)
   Genes: CYP3A43 or CYP2D6 or CYP3A5 or CYP2E1 or CYP19A1 or CYP1B1 or CYP2C9 or CYP2C8 or CYP1A1 or CYP1A2 or CYP4B1 or CYP2U1 or CYP3A4 or CYP3A7 or CYP2C19 or CYP2S1 or CYP4F11 or CYP4Z1 or CYP4F12 or CYP4F8 or CYP2B6 or CYP2F1 or CYP2A13 or CYP2A7 or CYP2A6
   Evidence: PMID 9380738
   KEGG R03090; MetaNetX MNXR146286

34. cytochrome P450 (estradiol-17beta), EC 1.14.14.55
   estradiol-17beta + H+ + NADPH + O2 => 4-hydroxy-17beta-estradiol + H2O + NADP+  (endoplasmic reticulum)
   Genes: CYP3A4
   Evidence: PMID 1449532, 9380738
   MetaNetX MNXR102261

35. cytochrome P450 (estrone), EC 1.14.14.55
   estrone + H+ + NADPH + O2 => 4-hydroxyestrone + H2O + NADP+  (lysosome)
   Genes: CYP3A4
   Evidence: PMID 9380738, 1449532
   MetaNetX MNXR103522

36. peroxidase (4-hydroxyestrone), EC 1.11.1.7, 1.11.1.8, 1.11.2.2
   2 4-hydroxyestrone + H2O2 <=> 2 estrone-3,4-semiquinone + 2 H2O  (lysosome)
   Genes: MPO or PRDX6 or EPX or LPO

37. cytochrome P450 (estrone), EC 1.14.14.55
   estrone + H+ + NADPH + O2 => 4-hydroxyestrone + H2O + NADP+  (endoplasmic reticulum)
   Genes: CYP3A4
   Evidence: PMID 9380738, 1449532
   MetaNetX MNXR103522

38. peroxidase (4-hydroxyestrone), EC 1.11.1.7, 1.11.1.8, 1.11.2.2
   2 4-hydroxyestrone + H2O2 <=> 2 estrone-3,4-semiquinone + 2 H2O  (endoplasmic reticulum)
   Genes: MPO or TPO or PRDX6 or EPX or LPO

39. unspecific monooxygenase (estrone), EC 1.14.14.1
   estrone + H+ + NADPH + O2 => 16alpha-hydroxyestrone + H2O + NADP+  (endoplasmic reticulum)
   Genes: CYP3A43 or CYP2D6 or CYP3A5 or CYP2C18 or CYP2E1 or CYP2J2 or CYP19A1 or CYP1B1 or CYP2C9 or CYP2C8 or CYP1A1 or CYP1A2 or CYP4B1 or CYP3A4 or CYP3A7 or CYP2C19 or CYP2S1 or CYP4F11 or CYP4Z1 or CYP2B6 or CYP2F1 or CYP2A13 or CYP2A7 or CYP2A6
   Evidence: PMID 12038704, 10337002
   KEGG R02356; MetaNetX MNXR103638

40. estrone 2-hydroxylase, EC 1.14.14.1
   estrone + H+ + NADPH + O2 => 2-hydroxyestrone + H2O + NADP+  (lysosome)
   Genes: CYP3A4
   Evidence: PMID 9380738, 1449532
   KEGG R02355; MetaNetX MNXR103523

41. peroxidase (2-hydroxyestrone), EC 1.11.1.7, 1.11.1.8, 1.11.2.2
   2 2-hydroxyestrone + H2O2 <=> 2 estrone-2,3-semiquinone + 2 H2O  (lysosome)
   Genes: MPO or TPO or PRDX6 or EPX or LPO

42. estrone 2-hydroxylase, EC 1.14.14.1
   estrone + H+ + NADPH + O2 => 2-hydroxyestrone + H2O + NADP+  (endoplasmic reticulum)
   Genes: CYP3A4
   Evidence: PMID 9380738, 1449532
   KEGG R02355; MetaNetX MNXR103523

43. S-adenosyl-L-methionine:2-Hydroxyestrone O-methyltransferase, EC 2.1.1.6
   2-hydroxyestrone + SAM <=> 2-methoxyestrone + H+ + SAH  (endoplasmic reticulum)
   Genes: COMT or TOMT
   Evidence: PMID 11559542, 9380738
   Rhea 53100; KEGG R04762; MetaNetX MNXR188768

44. peroxidase (2-hydroxyestrone), EC 1.11.1.7, 1.11.1.8, 1.11.2.2
   2 2-hydroxyestrone + H2O2 <=> 2 estrone-2,3-semiquinone + 2 H2O  (endoplasmic reticulum)
   Genes: MPO or TPO or PRDX6 or EPX or LPO

45. glutathione transferase (2-hydroxyestrone-1-S-glutathione), EC 2.5.1.18
   2-hydroxyestrone-1-S-glutathione <=> estrone-2,3-quinone + GSH  (mitochondria)
   Genes: MGST1 or GSTO2 or GSTP1 or MGST2 or GSTZ1 or GSTT2B or GSTM1 or GSTM5 or GSTM3 or MGST3 or GSTO1 or HPGDS or GSTM4 or GSTA4 or GSTA3 or GSTA5 or GSTK1 or GSTM2 or GSTA1 or GSTA2
   Evidence: PMID 9380738, 12119004
   MetaNetX MNXR103548

46. glutathione transferase (2-hydroxyestrone-4-S-glutathione), EC 2.5.1.18
   2-hydroxyestrone-4-S-glutathione <=> estrone-2,3-quinone + GSH  (mitochondria)
   Genes: MGST1 or GSTO2 or GSTP1 or MGST2 or GSTZ1 or GSTT2B or GSTM1 or GSTM5 or GSTM3 or MGST3 or GSTO1 or HPGDS or GSTM4 or GSTA4 or GSTA3 or GSTA5 or GSTK1 or GSTM2 or GSTA1 or GSTA2
   Evidence: PMID 9380738
   MetaNetX MNXR103651

47. glutathione transferase (4-hydroxyestrone-2-S-glutathione), EC 2.5.1.18
   4-hydroxyestrone-2-S-glutathione <=> estrone-3,4-quinone + GSH  (mitochondria)
   Genes: MGST1 or GSTO2 or GSTP1 or MGST2 or GSTZ1 or GSTT2B or GSTM1 or GSTM5 or GSTM3 or MGST3 or GSTO1 or HPGDS or GSTM4 or GSTA4 or GSTA3 or GSTA5 or GSTK1 or GSTM2 or GSTA1 or GSTA2
   Evidence: PMID 9380738, 12119004
   MetaNetX MNXR103550

48. glutathione transferase (17beta-estradiol-3,4-quinone), EC 2.5.1.18
   17beta-estradiol-3,4-quinone + GSH <=> 4-hydroxy-17beta-estradiol-2-S-glutathione  (mitochondria)
   Genes: MGST1 or GSTO2 or GSTP1 or MGST2 or GSTZ1 or GSTT2B or GSTM1 or GSTM5 or GSTM3 or MGST3 or GSTO1 or HPGDS or GSTM4 or GSTA4 or GSTA3 or GSTA5 or GSTK1 or GSTM2 or GSTA1 or GSTA2
   Evidence: PMID 12119004, 9380738
   MetaNetX MNXR103549

49. glutathione transferase (17beta-estradiol-2,3-quinone to 2-hydroxy-17beta-estradiol-4-S-glutathione), EC 2.5.1.18
   17beta-estradiol-2,3-quinone + GSH <=> 2-hydroxy-17beta-estradiol-4-S-glutathione  (mitochondria)
   Genes: MGST1 or GSTO2 or GSTP1 or MGST2 or GSTZ1 or GSTT2B or GSTM1 or GSTM5 or GSTM3 or MGST3 or GSTO1 or HPGDS or GSTM4 or GSTA4 or GSTA3 or GSTA5 or GSTK1 or GSTM2 or GSTA1 or GSTA2
   Evidence: PMID 9705753
   MetaNetX MNXR103529

50. glutathione transferase (17beta-estradiol-2,3-quinone to 2-hydroxy-17beta-estradiol-1-S-glutathione), EC 2.5.1.18
   17beta-estradiol-2,3-quinone + GSH <=> 2-hydroxy-17beta-estradiol-1-S-glutathione  (mitochondria)
   Genes: MGST1 or GSTO2 or GSTP1 or MGST2 or GSTZ1 or GSTT2B or GSTM1 or GSTM5 or GSTM3 or MGST3 or GSTO1 or HPGDS or GSTM4 or GSTA4 or GSTA3 or GSTA5 or GSTK1 or GSTM2 or GSTA1 or GSTA2
   Evidence: PMID 9380738
   MetaNetX MNXR103650

51. glutathione transferase (2-hydroxyestrone-1-S-glutathione), EC 2.5.1.18
   2-hydroxyestrone-1-S-glutathione <=> estrone-2,3-quinone + GSH  (endoplasmic reticulum)
   Genes: MGST1 or GSTO2 or GSTP1 or MGST2 or GSTZ1 or GSTT2B or GSTM1 or GSTM5 or GSTM3 or MGST3 or GSTO1 or HPGDS or GSTM4 or GSTA4 or GSTA3 or GSTA5 or GSTK1 or GSTM2 or GSTA1 or GSTA2
   Evidence: PMID 9380738, 12119004
   MetaNetX MNXR103548

52. glutathione transferase (2-hydroxyestrone-4-S-glutathione), EC 2.5.1.18
   2-hydroxyestrone-4-S-glutathione <=> estrone-2,3-quinone + GSH  (endoplasmic reticulum)
   Genes: MGST1 or GSTO2 or GSTP1 or MGST2 or GSTZ1 or GSTT2B or GSTM1 or GSTM5 or GSTM3 or MGST3 or GSTO1 or HPGDS or GSTM4 or GSTA4 or GSTA3 or GSTA5 or GSTK1 or GSTM2 or GSTA1 or GSTA2
   Evidence: PMID 9380738
   MetaNetX MNXR103651

53. glutathione transferase (4-hydroxyestrone-2-S-glutathione), EC 2.5.1.18
   4-hydroxyestrone-2-S-glutathione <=> estrone-3,4-quinone + GSH  (endoplasmic reticulum)
   Genes: MGST1 or GSTO2 or GSTP1 or MGST2 or GSTZ1 or GSTT2B or GSTM1 or GSTM5 or GSTM3 or MGST3 or GSTO1 or HPGDS or GSTM4 or GSTA4 or GSTA3 or GSTA5 or GSTK1 or GSTM2 or GSTA1 or GSTA2
   Evidence: PMID 9380738, 12119004
   MetaNetX MNXR103550

54. glutathione transferase (17beta-estradiol-3,4-quinone), EC 2.5.1.18
   17beta-estradiol-3,4-quinone + GSH <=> 4-hydroxy-17beta-estradiol-2-S-glutathione  (endoplasmic reticulum)
   Genes: MGST1 or GSTO2 or GSTP1 or MGST2 or GSTZ1 or GSTT2B or GSTM1 or GSTM5 or GSTM3 or MGST3 or GSTO1 or HPGDS or GSTM4 or GSTA4 or GSTA3 or GSTA5 or GSTK1 or GSTM2 or GSTA1 or GSTA2
   Evidence: PMID 12119004, 9380738
   MetaNetX MNXR103549

55. glutathione transferase (17beta-estradiol-2,3-quinone to 2-hydroxy-17beta-estradiol-4-S-glutathione), EC 2.5.1.18
   17beta-estradiol-2,3-quinone + GSH <=> 2-hydroxy-17beta-estradiol-4-S-glutathione  (endoplasmic reticulum)
   Genes: MGST1 or GSTO2 or GSTP1 or MGST2 or GSTZ1 or GSTT2B or GSTM1 or GSTM5 or GSTM3 or MGST3 or GSTO1 or HPGDS or GSTM4 or GSTA4 or GSTA3 or GSTA5 or GSTK1 or GSTM2 or GSTA1 or GSTA2
   Evidence: PMID 9705753
   MetaNetX MNXR103529

56. glutathione transferase (17beta-estradiol-2,3-quinone to 2-hydroxy-17beta-estradiol-1-S-glutathione), EC 2.5.1.18
   17beta-estradiol-2,3-quinone + GSH <=> 2-hydroxy-17beta-estradiol-1-S-glutathione  (endoplasmic reticulum)
   Genes: MGST1 or GSTO2 or GSTP1 or MGST2 or GSTZ1 or GSTT2B or GSTM1 or GSTM5 or GSTM3 or MGST3 or GSTO1 or HPGDS or GSTM4 or GSTA4 or GSTA3 or GSTA5 or GSTK1 or GSTM2 or GSTA1 or GSTA2
   Evidence: PMID 9380738
   MetaNetX MNXR103650

57. glutathione transferase (2-hydroxyestrone-1-S-glutathione), EC 2.5.1.18
   2-hydroxyestrone-1-S-glutathione <=> estrone-2,3-quinone + GSH  (peroxisome)
   Genes: MGST1 or GSTO2 or GSTP1 or MGST2 or GSTZ1 or GSTT2B or GSTM1 or GSTM5 or GSTM3 or MGST3 or GSTO1 or HPGDS or GSTM4 or GSTA4 or GSTA3 or GSTA5 or GSTK1 or GSTM2 or GSTA1 or GSTA2
   Evidence: PMID 9380738, 12119004
   MetaNetX MNXR103548

58. glutathione transferase (2-hydroxyestrone-4-S-glutathione), EC 2.5.1.18
   2-hydroxyestrone-4-S-glutathione <=> estrone-2,3-quinone + GSH  (peroxisome)
   Genes: MGST1 or GSTO2 or GSTP1 or MGST2 or GSTZ1 or GSTT2B or GSTM1 or GSTM5 or GSTM3 or MGST3 or GSTO1 or HPGDS or GSTM4 or GSTA4 or GSTA3 or GSTA5 or GSTK1 or GSTM2 or GSTA1 or GSTA2
   Evidence: PMID 9380738
   MetaNetX MNXR103651

59. glutathione transferase (4-hydroxyestrone-2-S-glutathione), EC 2.5.1.18
   4-hydroxyestrone-2-S-glutathione <=> estrone-3,4-quinone + GSH  (peroxisome)
   Genes: MGST1 or GSTO2 or GSTP1 or MGST2 or GSTZ1 or GSTT2B or GSTM1 or GSTM5 or GSTM3 or MGST3 or GSTO1 or HPGDS or GSTM4 or GSTA4 or GSTA3 or GSTA5 or GSTK1 or GSTM2 or GSTA1 or GSTA2
   Evidence: PMID 9380738, 12119004
   MetaNetX MNXR103550

60. glutathione transferase (17beta-estradiol-3,4-quinone), EC 2.5.1.18
   17beta-estradiol-3,4-quinone + GSH <=> 4-hydroxy-17beta-estradiol-2-S-glutathione  (peroxisome)
   Genes: MGST1 or GSTO2 or GSTP1 or MGST2 or GSTZ1 or GSTT2B or GSTM1 or GSTM5 or GSTM3 or MGST3 or GSTO1 or HPGDS or GSTM4 or GSTA4 or GSTA3 or GSTA5 or GSTK1 or GSTM2 or GSTA1 or GSTA2
   Evidence: PMID 12119004, 9380738
   MetaNetX MNXR103549

61. glutathione transferase (17beta-estradiol-2,3-quinone to 2-hydroxy-17beta-estradiol-4-S-glutathione), EC 2.5.1.18
   17beta-estradiol-2,3-quinone + GSH <=> 2-hydroxy-17beta-estradiol-4-S-glutathione  (peroxisome)
   Genes: MGST1 or GSTO2 or GSTP1 or MGST2 or GSTZ1 or GSTT2B or GSTM1 or GSTM5 or GSTM3 or MGST3 or GSTO1 or HPGDS or GSTM4 or GSTA4 or GSTA3 or GSTA5 or GSTK1 or GSTM2 or GSTA1 or GSTA2
   Evidence: PMID 9705753
   MetaNetX MNXR103529

62. glutathione transferase (17beta-estradiol-2,3-quinone to 2-hydroxy-17beta-estradiol-1-S-glutathione), EC 2.5.1.18
   17beta-estradiol-2,3-quinone + GSH <=> 2-hydroxy-17beta-estradiol-1-S-glutathione  (peroxisome)
   Genes: MGST1 or GSTO2 or GSTP1 or MGST2 or GSTZ1 or GSTT2B or GSTM1 or GSTM5 or GSTM3 or MGST3 or GSTO1 or HPGDS or GSTM4 or GSTA4 or GSTA3 or GSTA5 or GSTK1 or GSTM2 or GSTA1 or GSTA2
   Evidence: PMID 9380738
   MetaNetX MNXR103650

63. peroxidase (17beta-estradiol-3,4-semiquinone), EC 1.11.1.7, 1.11.1.8, 1.11.2.2
   2 17beta-estradiol-3,4-semiquinone + 2 H2O <=> 2 4-hydroxy-17beta-estradiol + H2O2  (lysosome)
   Genes: MPO or PRDX6 or EPX or LPO
   MetaNetX MNXR158472

64. 17beta-estradiol-3,4-semiquinone to 17beta-estradiol-3,4-quinone conversion
   17beta-estradiol-3,4-semiquinone + O2 => 17beta-estradiol-3,4-quinone + H+ + O2-  (cytosol)
   Evidence: PMID 9380738
   MetaNetX MNXR103535

65. peroxidase (17beta-estradiol-2,3-semiquinone), EC 1.11.1.7, 1.11.1.8, 1.11.2.2
   2 17beta-estradiol-2,3-semiquinone + 2 H2O <=> 2 2-hydroxyestradiol-17beta + H2O2  (lysosome)
   Genes: MPO or TPO or PRDX6 or EPX or LPO

66. 17beta-estradiol-2,3-semiquinone to 17beta-estradiol-2,3-quinone conversion
   17beta-estradiol-2,3-semiquinone + O2 => 17beta-estradiol-2,3-quinone + H+ + O2-  (cytosol)
   Evidence: PMID 9380738
   MetaNetX MNXR103534

Subsystem: Estrogen metabolism